One subsystem of Published model iCR744, a genome-scale metabolic model of an organism that the file does not name: 1 reaction and 2 genes.
The model file names no subsystems; reactions are grouped by the subsystem or pathway that their identifiers have in BiGG, VMH, KEGG or MetaCyc, so a group may be only a fragment of its pathway.

- eths + fmnRD + o2 -> acald + fmn + h2o + h + so3 in the cytoplasm. FMN-dependent monooxygenase (ethanesulfonate), encoded by Rfer_1780 or Rfer_1777.

Genes: Rfer_1780, Rfer_1777

Subsystem: Phosphate and sulfur